MNXR157299: FAD 23

Reaction: Tridecanoyl-CoA + FAD + CoA + NAD(+) = NADH + acetyl-CoA + undecanoyl-CoA + FADH2
Not balanced or not checked.
Compounds:
- Tridecanoyl-CoA (MNXM1094302; biggM:trdcalcoa)
- FAD (MNXM1364149; chebi:57692), C27H33N9O15P2, charge 0, SMILES CC1=CC2=C(C=C1C)N(C[C@H](O)[C@H](O)[C@H](O)COP(=O)(O)OP(=O)(O)OC[C@H]1O[C@@H](N3C=NC4=C3N=CN=C4N)[C@H](O)[C@@H]1O)C1=NC(=O)NC(=O)C1=N2
- CoA (MNXM727276; chebi:57287), C21H32N7O16P3S, charge -4, SMILES CC(C)(COP(=O)([O-])OP(=O)([O-])OC[C@H]1O[C@@H](N2C=NC3=C2N=CN=C3N)[C@H](O)[C@@H]1OP(=O)([O-])[O-])[C@@H](O)C(=O)NCCC(=O)NCCS
- NAD(+) (MNXM8; chebi:57540), C21H26N7O14P2, charge -1, SMILES NC(=O)C1=CC=C[N+]([C@@H]2O[C@H](COP(=O)([O-])OP(=O)([O-])OC[C@H]3O[C@@H](N4C=NC5=C4N=CN=C5N)[C@H](O)[C@@H]3O)[C@@H](O)[C@H]2O)=C1
- NADH (MNXM10; chebi:57945), C21H27N7O14P2, charge -2, SMILES NC(=O)C1=CN([C@@H]2O[C@H](COP(=O)([O-])OP(=O)([O-])OC[C@H]3O[C@@H](N4C=NC5=C4N=CN=C5N)[C@H](O)[C@@H]3O)[C@@H](O)[C@H]2O)C=CC1
- acetyl-CoA (MNXM1104266; chebi:57288), C23H34N7O17P3S, charge -4, SMILES CC(=O)SCCNC(=O)CCNC(=O)[C@H](O)C(C)(C)COP(=O)([O-])OP(=O)([O-])OC[C@H]1O[C@@H](N2C=NC3=C2N=CN=C3N)[C@H](O)[C@@H]1OP(=O)([O-])[O-]
- undecanoyl-CoA (MNXM1104752; chebi:77547), C32H52N7O17P3S, charge -4, SMILES CCCCCCCCCCC(=O)SCCNC(=O)CCNC(=O)[C@H](O)C(C)(C)COP(=O)([O-])OP(=O)([O-])OC[C@H]1O[C@@H](N2C=NC3=C2N=CN=C3N)[C@H](O)[C@@H]1OP(=O)([O-])[O-]
- FADH2 (MNXM1105762; chebi:58307), C27H33N9O15P2, charge -2, SMILES CC1=CC2=C(C=C1C)N(C[C@H](O)[C@H](O)[C@H](O)COP(=O)([O-])OP(=O)([O-])OC[C@H]1O[C@@H](N3C=NC4=C3N=CN=C4N)[C@H](O)[C@@H]1O)C1=C(N2)C(=O)NC(=O)N1

The same reaction in each source database:
- BiGG FAD_23 (FAD 23): Acetyl-CoA + Flavin adenine dinucleotide reduced + Nicotinamide adenine dinucleotide - reduced + Undecanoyl Coenzyme A = Coenzyme A + Flavin adenine dinucleotide oxidized + Nicotinamide adenine dinucleotide + Tridecanoyl-CoA
